RC-1 complex (recombination complex 1)
Bos taurus, CORUM

Since several bovine proteins were not available in the UniProt database at the time of annotation, the orthologous proteins from mouse were used.

Functions: DNA catabolic process; DNA repair; DNA recombination; nucleus
Purification: molecular sieving
Reference: PMID 8392064

Subunits (5):
- SMC1A (structural maintenance of chromosomes 1A): Structural maintenance of chromosomes protein 1A 
- POLE (DNA polymerase epsilon, catalytic subunit): DNA polymerase epsilon catalytic subunit A
- POLE2 (DNA polymerase epsilon 2, accessory subunit): DNA polymerase epsilon subunit 2 
- LIG3 (DNA ligase 3): DNA ligase 3 
- SMC2 (structural maintenance of chromosomes 2): Structural maintenance of chromosomes protein 2
